Data on one enzyme class from the literature (BRENDA)
Substrates and products in Thermotoga maritima: glutaredoxin + benzoquinone -> glutaredoxin disulfide + H2O + hydroquinone [Couturier 2013]; glutaredoxin 2 + H2O2 -> glutaredoxin 2 disulfide + 2 H2O [Couturier 2013]; glutaredoxin 3 + H2O2 -> glutaredoxin 3 disulfide + 2 H2O [Couturier 2013]
KM in Thermotoga maritima: 0.011 mM for glutaredoxin 2 (pH and temperature not specified in the publication) [Couturier 2013]; 0.0133 mM for H2O2 (pH and temperature not specified in the publication) [Couturier 2013]; 0.014 mM for glutaredoxin 2 (pH and temperature not specified in the publication) [Couturier 2013]; 0.018 mM for glutaredoxin 3 (pH and temperature not specified in the publication) [Couturier 2013]; 0.03 mM for glutaredoxin 3 (pH and temperature not specified in the publication) [Couturier 2013]; 0.0396 mM for H2O2 (pH and temperature not specified in the publication) [Couturier 2013]
kcat in Thermotoga maritima: 0.12 s-1 for H2O2 (pH and temperature not specified in the publication) [Couturier 2013]; 0.27 s-1 for H2O2 (pH and temperature not specified in the publication) [Couturier 2013]; 52.8 s-1 for benzoquinone (pH and temperature not specified in the publication) [Couturier 2013]
kcat/KM in Thermotoga maritima: 3.1 mM-1 s-1 for H2O2 (pH and temperature not specified in the publication) [Couturier 2013]; 20.3 mM-1 s-1 for H2O2 (pH and temperature not specified in the publication) [Couturier 2013]
Function in Thermotoga maritima: physiological function (detoxification system, the enzyme prevents the damages caused by hydroperoxides) [Couturier 2013]
Subunits in Thermotoga maritima: decamer (10 * 37200, calculated from sequence) [Couturier 2013]; dimer (2 * 17300, calculated fromm sequence) [Couturier 2013]
Molecular weight in Thermotoga maritima: 17300 Da (calculated from sequence) [Couturier 2013]; 35000 Da (gel filtration) [Couturier 2013]; 37200 Da (calculated from sequence) [Couturier 2013]; 386000 Da (gel filtration) [Couturier 2013]
Substrates and products in Populus x canadensis: cumene hydroperoxide + reduced glutaredoxin -> 2-phenylpropan-2-ol + oxidized glutaredoxin [Rouhier 2004]; H2O2 + reduced glutaredoxin -> H2O + oxidized glutaredoxin [Rouhier 2004]; phosphatidylcholine hydroperoxide + reduced glutaredoxin -> ? + oxidized glutaredoxin [Rouhier 2004]; tert-butyl hydroperoxide + reduced glutaredoxin -> tert-butanol + oxidized glutaredoxin [Rouhier 2004]
KM in Populus x canadensis: 0.023 mM for phosphatidylcholine hydroperoxide (pH 8.0, 30°C) [Rouhier 2004]
kcat in Populus x canadensis: 0.9 s-1 for cumene hydroperoxide [Rouhier 2004]; 1.5 s-1 for tert-butyl hydroperoxide [Rouhier 2004]; 2.1 s-1 for phosphatidylcholine hydroperoxide [Rouhier 2004]; 2.6 s-1 for H2O2 [Rouhier 2004]
Variants in Populus x canadensis: R129Q (inactive with H2O2 or tert-butyl hydroperoxide, catalyzes degradation of cumene hydroperoxide with low efficiency) [Rouhier 2004]; T48V (inactive with H2O2 or tert-butyl hydroperoxide, catalyzes degradation of cumene hydroperoxide with low efficiency) [Rouhier 2004]
Cloning in Populus x canadensis: no post-translational modification occurs in Escherichia coli [Rouhier 2004]
Inhibitors (-) in Neisseria meningitidis: epsilon-aminocapronic acid [Aljannat 2020]
Function in Neisseria meningitidis: malfunction the enzyme-deficient mutant has a survival defect in human whole blood compared with the parental or complemented strain [Aljannat 2020]; physiological function the enzyme plays an important role in meningococcal pathogenesis and enhances meningococcal survival under oxidative stress [Aljannat 2020]
Localisation in Neisseria meningitidis: cytoplasm [Aljannat 2020]
Variants in Neisseria meningitidis: C185A active site mutant [Aljannat 2020]; C185A the mutant shows improved binding to plasminogen [Aljannat 2020]; K230A the mutant shows impaired binding to plasminogen [Aljannat 2020]; K230A/K244A the mutant shows impaired binding to plasminogen [Aljannat 2020]; K244A the mutant shows slightly impaired binding to plasminogen [Aljannat 2020]
Cloning in Neisseria meningitidis: expressed in Escherichia coli JM109 cells [Aljannat 2020]
Purification in Neisseria meningitidis: Ni Sepharose column chromatography and Sephadex G-25 gel filtration [Aljannat 2020]
Substrates and products in Saccharomyces cerevisiae: glutaredoxin + H2O2 -> glutaredoxin disulfide + 2 H2O [Pedrajas 2010]; glutaredoxin + tert-butyl hydroperoxide -> glutaredoxin disulfide + H2O + tert-butyl alcohol [Pedrajas 2010]
Function in Saccharomyces cerevisiae: physiological function (reduction of peroxides by mitochondrial Prx1 is of importance to protect this organelle from oxidative stress) [Pedrajas 2010]
Localisation in Saccharomyces cerevisiae: mitochondrion [Pedrajas 2010]
pH optimum in Saccharomyces cerevisiae: 8.5 [Pedrajas 2010]
pH range in Saccharomyces cerevisiae: 7.5-9.3 (pH 7.5: about 50% of maximal activity, pH 9.3: about 55% of maximal activity, substrate: tert-butyl hydroperoxide) [Pedrajas 2010]
Temperature optimum in Saccharomyces cerevisiae: 30 °C (assay at) [Pedrajas 2010]
Cloning in Saccharomyces cerevisiae: expression in Escherichia coli [Pedrajas 2010]
Substrates and products in Vibrio vulnificus: glutaredoxin 3 + H2O2 -> glutaredoxin 3 disulfide + 2 H2O (the enzyme is only active when glutaredoxin 3, glutathione, and glutathione reductase are present together as a reducing system) [Lim 2014]
Function in Vibrio vulnificus: malfunction (the prx3 mutation impairs growth in the medium containing peroxides and reduces virulence in mice) [Lim 2014]; physiological function (Prx3 is essential for survival under oxidative stress and pathogenesis of Vibrio vulnificus) [Lim 2014]
Expression in Vibrio vulnificus: up-regulated (the Fe-S cluster regulator IscR senses iron starvation as well as reactive oxygen species and shifts to the Fe-S clusterless apo-form, which leads to the increase of cellular IscR and in turn prx3 expression, contributing to the survival and virulence of Vibrio vulnificus during pathogenesis) [Lim 2014]
Variants in Vibrio vulnificus: C48S (mutant enzyme does not exhibit activity) [Lim 2014]
Subunits in Vibrio vulnificus: monomer [Lim 2014]
Cloning in Vibrio vulnificus: His-tagged proteins is expressed in Escherichia coli BL21(DE3) [Lim 2014]
Substrates and products in Mus musculus: glutaredoxin 2 + H2O2 -> glutaredoxin 2 disulfide + 2 H2O [Hanschmann 2010]
KM in Mus musculus: 0.0238 mM for glutaredoxin 2 (pH 7.0, temperature not specified in the publication) [Hanschmann 2010]
Localisation in Mus musculus: mitochondrion [Hanschmann 2010]
Source tissue in Mus musculus: oviduct [Hanschmann 2010]; uterus [Hanschmann 2010]
pH optimum in Mus musculus: 7 (assay at) [Hanschmann 2010]
Substrates and products in Populus trichocarpa: glutaredoxin + H2O2 -> glutaredoxin disulfide + 2 H2O (peroxiredoxin Cys51 and glutaredoxin Cys27 are involved in the catalytic mechanism. The enzyme also accepts thioredoxin as electron donor) [Rouhier 2002]
Variants in Populus trichocarpa: C51A (mutation abolishes catalysis) [Rouhier 2002]; C76A (mutant enzyme retains about 25% of the wild type peroxiredoxin activity) [Rouhier 2002]; V152C (the mutant enzyme is inactive with glutaredoxin as a proton donor, is catalytically active with thioredoxin) [Rouhier 2002]
Substrates and products in Thermotoga maritima ATCC 43589: glutaredoxin + benzoquinone -> glutaredoxin disulfide + H2O + hydroquinone [Couturier 2013]; glutaredoxin 2 + H2O2 -> glutaredoxin 2 disulfide + 2 H2O [Couturier 2013]; glutaredoxin 3 + H2O2 -> glutaredoxin 3 disulfide + 2 H2O [Couturier 2013]
Substrates and products in Saccharomyces cerevisiae ATCC 204508: glutaredoxin + H2O2 -> glutaredoxin disulfide + 2 H2O [Pedrajas 2010]; glutaredoxin + tert-butyl hydroperoxide -> glutaredoxin disulfide + H2O + tert-butyl alcohol [Pedrajas 2010]
Substrates and products in Vibrio vulnificus MO6-24/O: glutaredoxin 3 + H2O2 -> glutaredoxin 3 disulfide + 2 H2O (the enzyme is only active when glutaredoxin 3, glutathione, and glutathione reductase are present together as a reducing system) [Lim 2014]
Substrates and products in Neisseria meningitidis MC58: Prx5-Grx is a plasminogen-binding protein Neisseria meningitidis ? Prx5-Grx is a plasminogen-binding protein; products: (not stated) [Aljannat 2020]

Enzyme: EC 1.11.1.25: glutaredoxin-dependent peroxiredoxin.
Synonyms: glutaredoxin-dependent peroxidase, Grx3/GSH-dependent peroxidase, Prx1, Prx3, PRXIIB, TM0780, TmPrxBCP, TmPrxNtr, TM_0386, type II peroxiredoxin
BRENDA pathways: non-pathway related
Protein in Thermotoga maritima: TM_0386 (Q9WYL7), TM_0780 (Q9WZN7) [Couturier 2013]
Names used in Thermotoga maritima: TM0780 [Couturier 2013]; TmPrxBCP [Couturier 2013]; TmPrxNtr [Couturier 2013]; TM_0386 [Couturier 2013]
Protein in Populus x canadensis: studied in [Rouhier 2004]
Names used in Populus x canadensis: type II peroxiredoxin [Rouhier 2004]
Protein in Neisseria meningitidis: NMB0946 (Q7DDK4) [Aljannat 2020]
Names used in Neisseria meningitidis: peroxiredoxin-glutaredoxin [Aljannat 2020]; Prx5-Grx [Aljannat 2020]
Protein in Saccharomyces cerevisiae: PRX1 (P34227) [Pedrajas 2010]
Names used in Saccharomyces cerevisiae: glutaredoxin-dependent peroxidase [Pedrajas 2010]; Prx1 [Pedrajas 2010]
Protein in Vibrio vulnificus: A0A1Z0YU24 [Lim 2014]
Names used in Vibrio vulnificus: Grx3/GSH-dependent peroxidase [Lim 2014]; Prx3 (ambiguous) [Lim 2014]
Protein in Mus musculus: Shox2 (P70390) [Hanschmann 2010]
Names used in Mus musculus: Prx3 [Hanschmann 2010]
Protein in Populus trichocarpa: A9PCL4 [Rouhier 2002]
Protein in Thermotoga maritima ATCC 43589: TM_0386 (Q9WYL7), TM_0780 (Q9WZN7) [Couturier 2013]
Protein in Saccharomyces cerevisiae ATCC 204508: PRX1 (P34227) [Pedrajas 2010]
Protein in Vibrio vulnificus MO6-24/O: A0A1Z0YU24 [Lim 2014]
Protein in Neisseria meningitidis MC58: NMB0946 (Q7DDK4) [Aljannat 2020]

References:
[Rouhier 2004] Rouhier, N.; Gelhaye, E.; Corbier, C.; Jacquot, J.P. Active site mutagenesis and phospholipid hydroperoxide reductase activity of poplar type II peroxiredoxin (2004), Physiol. Plant., 120, 57-62.
[Pedrajas 2010] Pedrajas, J.R.; Padilla, C.A.; McDonagh, B.; Barcena, J.A. Glutaredoxin participates in the reduction of peroxides by the mitochondrial 1-CYS peroxiredoxin in Saccharomyces cerevisiae (2010), Antioxid. Redox Signal., 13, 249-258 .
[Couturier 2013] Couturier, J. Prosper, P.M.; Winger, A.M.; Hecker, A.; Hirasawa, M. Knaff, D.B.; Gans, P.; Jacquot, J.P.; Navaza, A.; Haouz, A.; Rouhier, N. In the absence of thioredoxins, what are the reductants for peroxiredoxins in Thermotoga maritima (2013), Antioxid. Redox Signal., 18, 1613-1622 .
[Rouhier 2002] Rouhier, N.; Gelhaye, E.; Jacquot, J.P. Glutaredoxin-dependent peroxiredoxin from poplar protein-protein interaction and catalytic mechanism (2002), J. Biol. Chem., 277, 13609-13614 .
[Hanschmann 2010] Hanschmann, E.M.; Lonn, M.E.; Schutte, L.D.; Funke, M.; Godoy, J.R.; Eitner, S.; Hudemann, C.; Lillig, C.H. Both thioredoxin 2 and glutaredoxin 2 contribute to the reduction of the mitochondrial 2-Cys peroxiredoxin Prx3 (2010), J. Biol. Chem., 285, 40699-40705 .
[Lim 2014] Lim, J.G.; Bang, Y.J.; Choi, S.H. Characterization of the Vibrio vulnificus 1-Cys peroxiredoxin Prx3 and regulation of its expression by the Fe-S cluster regulator IscR in response to oxidative stress and iron starvation (2014), J. Biol. Chem., 289, 36263-36274 .
[Aljannat 2020] Aljannat, M.; Oldfield, N.; Albasri, H.; Dorrington, L.; Ohri, R.; Wooldridge, K.; Turner, D. The moonlighting peroxiredoxin-glutaredoxin in Neisseria meningitidis binds plasminogen via a C-terminal lysine residue and contributes to survival in a whole blood model (2020), Microb. Pathog., 139, 103890 .